# Olopatadine H1-Antihistamine Action (SMP0060740, PW061690)

Organism: Homo sapiens
Category: Metabolite Pathway / Drug Action

## Description
Olopatadine is a second-generation tricyclic H1-antihistamine. H1-antihistamines interfere with the agonist action of histamine at the H1 receptor and are administered to attenuate inflammatory process in order to treat conditions such as allergic rhinitis, allergic conjunctivitis, and urticaria. Reducing the activity of the NF-κB immune response transcription factor through the phospholipase C and the phosphatidylinositol (PIP2) signalling pathways also decreases antigen presentation and the expression of pro-inflammatory cytokines, cell adhesion molecules, and chemotactic factors. Furthermore, lowering calcium ion concentration leads to increased mast cell stability which reduces further histamine release. First-generation antihistamines readily cross the blood-brain barrier and cause sedation and other adverse central nervous system (CNS) effects (e.g. nervousness and insomnia). Second-generation antihistamines are more selective for H1-receptors of the peripheral nervous system (PNS) and do not cross the blood-brain barrier. Consequently, these newer drugs elicit fewer adverse drug reactions.

## Proteins
Gβ (GNB1, P62873); Protein kinase C beta type (PRKCB, P05771); Inositol 1,4,5-trisphosphate receptor type 1 (ITPR1, Q14643); Guanine nucleotide-binding protein G(q) subunit alpha (GNAQ, P50148); 1-phosphatidylinositol 4,5-bisphosphate phosphodiesterase beta-1 (PLCB1, Q9NQ66); Gγ (GNG2, P59768); Nuclear factor NF-kappa-B p105 subunit (NFKB1, P19838); Histamine H1 receptor (HRH1, P35367)

## Metabolites
1,2-diacyl-sn-glycerol; Calcium; Guanosine diphosphate; Guanosine triphosphate; Histamine; Inositol 1,4,5-trisphosphate; Olopatadine; Water; phosphatidylinositol 4,5-bisphosphate

## Reactions and transport
1. Transport: Calcium [Endoplasmic Reticulum] => Calcium [Cytoplasm]; transporter: Inositol 1,4,5-trisphosphate receptor type 1 (ITPR1)
2. Histamine H1 receptor (Homo sapiens)_Gαq (Homo sapiens)_Guanosine diphosphate_Gβγ (Homo sapiens) (HRH1, GNAQ, GNB1, GNG2) => Histamine_Histamine H1 receptor (Homo sapiens) (HRH1) + Guanosine triphosphate_Gαq (Homo sapiens) (GNAQ) + Gβγ (GNB1, GNG2); in Cell Membrane
3. Water + phosphatidylinositol 4,5-bisphosphate => 1,2-diacyl-sn-glycerol + Inositol 1,4,5-trisphosphate; catalyst: 1-phosphatidylinositol 4,5-bisphosphate phosphodiesterase beta-1 (PLCB1); in Cell Membrane

## Regulation
[Guanosine triphosphate:Gαq] activates (+) Phospholipase C, beta 1
Histamine activates (+) [Histamine H1 receptor:Gαq:Guanosine diphosphate:Gβγ]
1,2-Diacyl-sn-glycerol activates (+) protein kinase C beta
Inositol 1,4,5-trisphosphate activates (+) Inositol 1,4,5-trisphosphate receptor type 1 (ITPR1)
protein kinase C beta activates (+) Nuclear factor NF-kappa-B p105 subunit (NFKB1)
Calcium activates (+) protein kinase C beta
Olopatadine inhibits (-) [Histamine:Histamine H1 receptor]

## Linked pathways
Mast Cells Release Histamine via Histamine

## References
PMID 22035879, PMID 7913608, PMID 2174351, PMID 11118617, PMID 10760467, PMID 9628581, PMID 27108799, PMID 3095147, PMID 16710414, PMID 10833460, PMID 17974005